MNXR169964: reaction in the MetaNetX namespace

Reaction: [deoxyhypusine synthase]-L-lysine + dehydrospermidine = [deoxyhypusine synthase]-N-(4-aminobutylidene)-L-lysine + propane-1,3-diamine
Not balanced or not checked.

The same reaction in each source database:
- Rhea 52988: dehydrospermidine + [deoxyhypusine synthase]-L-lysine = [deoxyhypusine synthase]-N-(4-aminobutylidene)-L-lysine + propane-1,3-diamine
